Atg9b (MGI:MGI:2685420)
Organism: Mus musculus
Type: Gene Ontology causal activity model

Annotated activities:
- Atg9b acts causally upstream of or within autophagosome assembly [PMID 15755735]
- Atg9b has no recorded molecular function [GO_REF:0000015]
Other statements:
- Atg9b (located in autophagosome) [PMID 15755735]
- Atg9b (located in cytoplasm) [PMID 15755735]